Kinetic measurements of one enzymatic reaction
Thermobifida fusca: Carboxylic ester hydrolases (EC 3.1.1), cut2 (E5BBQ3). Source: Degradation of Polyester Polyurethane by Bacterial Polyester Hydrolases (PMID 30970745).
  - forward direction
Thermomonospora curvata: Carboxylic ester hydrolases (EC 3.1.1), Tcur_0390 (D1A2H1). Source: Degradation of Polyester Polyurethane by Bacterial Polyester Hydrolases (PMID 30970745).
  - forward direction
Thermomonospora curvata: Carboxylic ester hydrolases (EC 3.1.1), Tcur_1278 (D1A9G5). Source: Degradation of Polyester Polyurethane by Bacterial Polyester Hydrolases (PMID 30970745).
  - forward direction
unknown prokaryotic organism: Carboxylic ester hydrolases (EC 3.1.1), G9BY57. Source: Degradation of Polyester Polyurethane by Bacterial Polyester Hydrolases (PMID 30970745).
  - forward direction

Reaction: H2O + Polyester polyurethane <-> Unknown (SABIO-RK)